# Eupatocunoxin
KEGG compound C09439

Properties:
- Formula: C22H28O8
- Exact mass: 420.1784
- Mol weight: 420.45

Classification:
- Phytochemical compounds > Terpenoids > Sesquiterpenoids (C15) > Germacrenes

Cross-references:
- CAS: 39204-36-9
- PubChem: 11630
- KNApSAcK: C00003276
- NIKKAJI: J2.769.846H
